Myogenesis through the IGF/AKT/mTOR pathway
Expression Change of miR-214 and miR-135 during Muscle Differentiation . Maryam Honardoost, et al. Cell J. 2015 Autumn;17(3):461-470. PMC4601866, Fig.1

Myogenesis through the IGF/AKT/mTOR pathway. IGF is thought to initiate an autocrine signaling cascade through the IGF-I receptor, and IRS 1 and 2 that activate PI3K and mitogen-activated protein kinases (MAPK). PI3K activates AKT, however, either PI3K or AKT is sufficient for myoblast differentiation and fusion. PI3K and AKT drive differentiation by increasing the transcriptional activity of MyoD and activating the mTOR pathway. mTOR expression and activity increases during differentiation leading to an increase in the activity of its downstream target, follistatin, which prevents myostatin (the most powerful inhibitor of muscle growth) from executing its inhibitory effect on muscle development. AKT; RAC-beta serine/threonine-protein kinase, ERK1/2; Extracellular-signal-regulated kinases1/2, IGF; Insulin-like growth factor, IRS; Insulin receptor substrates, mTOR; Mammalian target of rapamycin, MyoD; Myogenic differentiation, PI3K; Phosphoinositide 3-kinase, Raf; Rapidly accelerated fibrosarcoma and Ras; Rat sarcoma.
